MNXR173940: delta7-sterol-C5(6)-desaturase

Reaction: NAD(P) (MNXM137) + 7-dehydrocholesterol (MNXM730454) + 2 H2O (WATER) = NAD(P)H (MNXM162231) + O2 (MNXM735438) + lathosterol (MNXM810)
Not balanced or not checked.
Compounds:
- NAD(P) (MNXM137; metacycM:NAD-P-OR-NOP), C21H25N7O14P2*, charge -1, SMILES [*]O[C@@H]1[C@H](O)[C@@H](COP(=O)([O-])OP(=O)([O-])OC[C@H]2O[C@@H]([N+]3=CC=CC(C(N)=O)=C3)[C@H](O)[C@@H]2O)O[C@H]1N1C=NC2=C(N)N=CN=C21
- 7-dehydrocholesterol (MNXM730454; chebi:17759), C27H44O, charge 0, SMILES CC(C)CCC[C@@H](C)[C@H]1CC[C@H]2C3=CC=C4C[C@@H](O)CC[C@]4(C)[C@H]3CC[C@]12C
- H2O (WATER; mnx:WATER), H2O, charge 0, SMILES [H]O[H]
- NAD(P)H (MNXM162231; metacycM:NADH-P-OR-NOP), C21H26N7O14P2*, charge -2, SMILES [*]O[C@@H]1[C@H](O)[C@@H](COP(=O)([O-])OP(=O)([O-])OC[C@H]2O[C@@H](N3C=CCC(C(N)=O)=C3)[C@H](O)[C@@H]2O)O[C@H]1N1C=NC2=C1N=CN=C2N
- O2 (MNXM735438; chebi:15379), O2, charge 0, SMILES O=O
- lathosterol (MNXM810; chebi:17168), C27H46O, charge 0, SMILES CC(C)CCC[C@@H](C)[C@H]1CC[C@H]2C3=CC[C@H]4C[C@@H](O)CC[C@]4(C)[C@H]3CC[C@]12C
EC numbers: 1.14.21.6 (Transferred entry: 1.14.19.20)

The same reaction in each source database:
- ModelSEED rxn17125 (delta7-sterol-C5(6)-desaturase; 1.14.21.6-RXN.c; 5-DES; 5alpha-cholest-7-en-3beta-ol,NAD(P)H:oxygen 5-oxidoreductase; delta7-sterol 5-desaturase; delta7-sterol delta5-dehydrogenase; lathosterol oxidase): O2 + H+ + Lathosterol + NADH-P-OR-NOP = 2 H2O + Provitamin D3 + NAD-P-OR-NOP
- ModelSEED rxn17126 (delta7-sterol-C5(6)-desaturase; 1.14.21.6-RXN.r; 5-DES; 5alpha-cholest-7-en-3beta-ol,NAD(P)H:oxygen 5-oxidoreductase; delta7-sterol 5-desaturase; delta7-sterol delta5-dehydrogenase; lathosterol oxidase): O2 + H+ + Lathosterol + NADH-P-OR-NOP = 2 H2O + Provitamin D3 + NAD-P-OR-NOP
